Pathway figure: miR-1202 regulates BPH-1 cell proliferation, apoptosis, and epithelial-to-mesenchymal transition through targeting HMGCL
Paper: miR-1202 regulates BPH-1 cell proliferation, apoptosis, and epithelial-to-mesenchymal transition through targeting HMGCL. Zhenting Wang, et al. Acta Biochim Biophys Sin (Shanghai). 2024 May 25;56(5). PMC11177111, F0
Possible Homo sapiens genes, matched automatically to the figure's text: CCND1, CTNNB1, MIR1202, HMGCL

Caption: Schematic diagram of the mechanism by which miR-1202 regulates BPH-1 cell proliferation, apoptosis and EMTmiR-1202 promotes epithelial cell proliferation, inhibits cell apoptosis, and promotes the EMT process through targeting HMGCL and regulating the Wnt/β-catenin pathway
